MNXR186240: glutathione transferase

Reaction: glutathione (MNXM490899) + dichloroacetate (MNXM5126) = chloride (MNXM735978) + S-(alpha-chlorocarboxymethyl)glutathione (MNXM819002)
Mass and charge balanced.
Compounds:
- glutathione (MNXM490899; chebi:57925), C10H16N3O6S, charge -1, SMILES [NH3+][C@@H](CCC(=O)N[C@@H](CS)C(=O)NCC(=O)[O-])C(=O)[O-]
- dichloroacetate (MNXM5126; chebi:28240), C2HCl2O2, charge -1, SMILES O=C([O-])C(Cl)Cl
- chloride (MNXM735978; chebi:17996), Cl, charge -1, SMILES [Cl-]
- S-(alpha-chlorocarboxymethyl)glutathione (MNXM819002; chebi:229639), C12H17ClN3O8S, charge -1, SMILES N[C@@H](CCC(=O)N[C@@H](CSC(Cl)C(=O)[O-])C(=O)NCC(=O)O)C(=O)O
EC numbers: 2.5.1.18 (glutathione transferase)

The same reaction in each source database:
- MetaCyc RXN-19611: glutathione + 2,2-dichloroacetate => S-(2-chlorocarboxymethyl)-glutathione + chloride + H+
- ModelSEED rxn45328: GSH + Dichloroacetate = H+ + Cl- + S-(2-chlorocarboxymethyl)-glutathione
